Organism: Homo sapiens
Category: Metabolite Pathway / Drug Action

Proteins
Glutamate receptor 1 (GRIA1, P42261); Glutamate receptor 2 (GRIA2, P42262); Glutamate [NMDA] receptor subunit epsilon-1 (GRIN2A, Q12879); Glutamate [NMDA] receptor subunit zeta-1 (GRIN1, Q05586); Glutamate [NMDA] receptor subunit epsilon-3 (GRIN2C, Q14957); Glutamate [NMDA] receptor subunit epsilon-2 (GRIN2B, Q13224); Glutamate [NMDA] receptor subunit epsilon-4 (GRIN2D, O15399); Glutamate [NMDA] receptor subunit 3A (GRIN3A, Q8TCU5); Glutamate [NMDA] receptor subunit 3B (GRIN3B, O60391); Sodium channel subunit beta-1 (SCN1B, Q07699); Potassium voltage-gated channel subfamily D member 2 (KCND2, Q9NZV8); Kv channel-interacting protein 2 (KCNIP2, Q9NS61); Voltage-dependent P/Q-type calcium channel subunit alpha-1A (CACNA1A, O00555); Voltage-dependent L-type calcium channel subunit beta-1 (CACNB1, Q02641); Voltage-dependent calcium channel subunit alpha-2/delta-2 (CACNA2D2, Q9NY47); Voltage-dependent T-type calcium channel subunit alpha-1H (CACNA1H, O95180); Voltage-dependent T-type calcium channel subunit alpha-1G (CACNA1G, O43497); Multidrug resistance-associated protein 4 (ABCC4, O15439); Solute carrier family 22 member 11 (SLC22A11, Q9NSA0); Aldo-keto reductase family 1 member C3 (AKR1C3, P42330); Sodium channel protein type 10 subunit alpha (SCN10A, Q9Y5Y9)

Compounds and other labels in the diagram
Calcium; Inhibition; Oxcarbazepine; Potassium; Sodium

Summary
Oxcarbazepine is an anti-epileptic used in the treatment of partial-onset seizures. It can be found under the brand name Oxtellar and Trileptal. Oxcarbazepine is an anti-epileptic medication used in the treatment of partial onset seizures that was first approved for use in the United States in 2000. It is a structural derivative of carbamazepine and exerts a majority of its activity via a pharmacologically active metabolite, MHD (licarbazepine). The exact mechanism through which oxcarbazepine and its active metaoblite, MHD, exert their anti-epileptic effects is unclear, but is thought to primarily involve the blockade of voltage-gated sodium channels. The opening and closing of sodium channels allows for the propagation of action potentials along neurons - in epilepsy, these action potentials can occur in excess of that required for normal function, and the repetitive and pathological firing of these action potentials leads to seizure activity. Both oxcarbazepine and MHD are thought to inhibit seizure activity by binding to the inactive state of voltage-gated sodium channels, thus prolonging the period in which the receptor is unavailable for action potential propagation. This helps to stabilize hyperexcited neuronal membranes, inhibit repetitive neuron firing, and prevent the spread of seizure activity within the CNS without affecting normal neuronal transmission. MHD is formed via reduction by several members of the aldo-keto reductase family of cytosolic liver enzymes and exists as a racemate in plasma in an approximate ratio of 80% (S)-MHD to 20% (R)-MHD. Some possible side effects of using oxcarbazepine may include sedation, dizziness, headache, and ataxia.

References
PMID 29126136, PMID 9843794, PMID 10470851, PMID 10551270, PMID 11287421, PMID 10676964, PMID 11263977, PMID 11176968, PMID 10049321, PMID 8898206, PMID 1385409, PMID 1309651, PMID 7916667, PMID 9880589, PMID 10766861, PMID 10762351, PMID 1652753

Pathway: Oxcarbazepine Action Pathway (New) (SMP0126277, PW127866)